A human signalling or metabolic network element (an asterisk marks a variant)

## Definition
NRG1*^ -- ERBB3

## Steps
Step 1: NRG1*^ (NRG1*) binds ERBB3.

## Genes
- NRG1; neuregulin 1 (GeneID 3084)
- ERBB3; erb-b2 receptor tyrosine kinase 3 (GeneID 2065)

The network described above: NRG1 fusion to NRG-ERBB2/ERBB3 pathway
KEGG network element N01876, Homo sapiens
Type: Variant

## Network maps
- NRG-ERBB signaling (nt06543)

## References
- Zhang C et al. Oncogenic Neuregulin 1 gene (NRG1) fusions in cancer: A potential new therapeutic opportunities. Biochim Biophys Acta Rev Cancer 1877:188707 (2022) PMID:35247506
